Class: enzyme

Ligands:
1. (R)-CR8 (inhibitor, inhibition, non-selective; pIC50 7.0; human; PMID 18574471)
2. (S)-CR8 (inhibitor, inhibition, non-selective; pIC50 6.9; human; PMID 18574471)
3. 1-azakenpaullone (inhibitor, inhibition; pIC50 5.4; human; PMID 14698171)
4. AT-7519 (inhibitor, inhibition; pIC50 7.9; human; PMID 19174555)
5. BS-194 (inhibitor, inhibition; pIC50 7.5; human; PMID 21080703)
6. CDK inhibitor 4.35 (inhibitor, inhibition; pIC50 7.8; human; PMID 30943029)
7. CGP74514A (inhibitor, inhibition, non-selective; pIC50 7.6; human; PMID 30234987)
8. Cdk1/5 inhibitor (inhibitor, inhibition; pIC50 6.4; human; PMID 18077363)
9. Cdk2 inhibitor IV (inhibitor, inhibition; pIC50 4.8; human; PMID 16170024)
10. GSK-3 inhibitor IX (inhibitor, inhibition; pIC50 7.1; human; PMID 14761195, 14700633)
11. RGB-286638 (inhibitor, inhibition; pIC50 8.3; human; PMID 23807770)
12. RO3306 (inhibitor, inhibition; pIC50 5.6; human; PMID 30234987)
13. SU9516 (inhibitor, inhibition, non-selective; pIC50 7.7; human; PMID 30234987)
14. aloisine A (inhibitor, inhibition; pIC50 6.8; human; PMID 12519061)
15. aminopurvalanol A (inhibitor, inhibition; pIC50 7.7; human; PMID 18077363)
16. dinaciclib (inhibitor, inhibition; pIC50 9.0; human; PMID 24007471)
17. kenpaullone (inhibitor, inhibition; pIC50 6.1; bovine; PMID 10363974)
18. kinase inhibitor 2 [PMID: 30199702] (inhibitor, inhibition, non-selective; pIC50 7.3; human; PMID 30199702)
19. milciclib (inhibitor, inhibition; pIC50 6.4; human; PMID 30234987)
20. purvalanol A (inhibitor, inhibition; pIC50 7.1; human; PMID 9677190)
21. purvalanol B (inhibitor, inhibition; pIC50 8.2; human; PMID 9677190)
22. tanuxiciclib (inhibitor, inhibition; pIC50 9.1; human)
23. voruciclib (inhibitor, inhibition, non-selective; pIC50 6.7; human; PMID 26606677)
24. zotiraciclib (inhibitor, inhibition; pIC50 8.4; human; PMID 21860433)

Target: cyclin dependent kinase 5
Family: CDK5 subfamily
Genes: human CDK5; mouse Cdk5; rat Cdk5